Reaction: NADH + glutaryl-CoA + CO2 = 2-oxoadipate + CoA + NAD(+)
Mass and charge balanced.
Compounds:
- NADH (MNXM10; chebi:57945), C21H27N7O14P2, charge -2, SMILES NC(=O)C1=CN([C@@H]2O[C@H](COP(=O)([O-])OP(=O)([O-])OC[C@H]3O[C@@H](N4C=NC5=C4N=CN=C5N)[C@H](O)[C@@H]3O)[C@@H](O)[C@H]2O)C=CC1
- glutaryl-CoA (MNXM1104451; chebi:57378), C26H37N7O19P3S, charge -5, SMILES CC(C)(COP(=O)([O-])OP(=O)([O-])OC[C@H]1O[C@@H](N2C=NC3=C2N=CN=C3N)[C@H](O)[C@@H]1OP(=O)([O-])[O-])[C@@H](O)C(=O)NCCC(=O)NCCSC(=O)CCCC(=O)[O-]
- CO2 (MNXM13; chebi:16526), CO2, charge 0, SMILES O=C=O
- 2-oxoadipate (MNXM263; chebi:57499), C6H6O5, charge -2, SMILES O=C([O-])CCCC(=O)C(=O)[O-]
- CoA (MNXM727276; chebi:57287), C21H32N7O16P3S, charge -4, SMILES CC(C)(COP(=O)([O-])OP(=O)([O-])OC[C@H]1O[C@@H](N2C=NC3=C2N=CN=C3N)[C@H](O)[C@@H]1OP(=O)([O-])[O-])[C@@H](O)C(=O)NCCC(=O)NCCS
- NAD(+) (MNXM8; chebi:57540), C21H26N7O14P2, charge -1, SMILES NC(=O)C1=CC=C[N+]([C@@H]2O[C@H](COP(=O)([O-])OP(=O)([O-])OC[C@H]3O[C@@H](N4C=NC5=C4N=CN=C5N)[C@H](O)[C@@H]3O)[C@@H](O)[C@H]2O)=C1

The same reaction in each source database:
- BiGG: CO2 CO2 + Nicotinamide adenine dinucleotide - reduced + Glutaryl-CoA mitochondria = 2 Oxoadipate C6H6O5 + Coenzyme A + Nicotinamide adenine dinucleotide
- BiGG: CO2 CO2 + Nicotinamide adenine dinucleotide - reduced + Glutaryl-CoA mitochondria = Coenzyme A + Nicotinamide adenine dinucleotide + 2 Oxoadipate C6H6O5
- KEGG: 2-Oxoadipate + CoA + NAD+ <=> Glutaryl-CoA + CO2 + NADH + H+
- MetaCyc: 2-oxoadipate + NAD+ + coenzyme A => CO2 + NADH + glutaryl-CoA
- Rhea: 2-oxoadipate + NAD(+) + CoA = glutaryl-CoA + CO2 + NADH
- SABIO-RK: NAD+ + Coenzyme A + 2-Oxoadipate = NADH + H+ + CO2 + Glutaryl-CoA
- ModelSEED: NAD + CoA + 2-Oxoadipate = NADH + CO2 + Glutaryl-CoA
- VMH: Nicotinamide adenine dinucleotide + Coenzyme A + 2-oxoadipate(2-) => Nicotinamide adenine dinucleotide - reduced + Carbon dioxide + glutaryl-CoA(5-)
- VMH: Nicotinamide adenine dinucleotide + 2-oxoadipate(2-) + Coenzyme A => Nicotinamide adenine dinucleotide - reduced + Carbon dioxide + glutaryl-CoA(5-)

Names: 2-Oxoadipate:lipoamde 2-oxidoreductase(decarboxylating and acceptor-succinylating) (mitochondria); 2-oxoadipate dehydrogenase complex; R01933; rxn34_m; 2-oxoglutarate dehydrogenase system; oxoglutarate dehydrogenase (succinyl-transferring); dihydrolipoyl dehydrogenase; dihydrolipoyllysine-residue succinyltransferase
EC numbers: 1.2.1.-; 1.2.1.105 (2-oxoglutarate dehydrogenase system); 1.2.1.52 (Deleted entry); 1.2.4.2 (oxoglutarate dehydrogenase (succinyl-transferring)); 1.8.1.4 (dihydrolipoyl dehydrogenase); 2.3.1.61 (dihydrolipoyllysine-residue succinyltransferase)
Source identifiers: BiGG 2OXOADOXm, BiGG ODH2E, KEGG R01933, MetaCyc 2-KETO-ADIPATE-DEHYDROG-RXN, Rhea 30795, SABIO-RK 1987, ModelSEED rxn01418, ModelSEED rxn33618, VMH 2OXOADOX, VMH 2OXOADOXm
MetaNetX MNXR190426
